Possible Homo sapiens genes, matched automatically to the figure's text: HK1, HK2, TH, RRP1

Caption: a | The histidine kinase 1 (Hk1)–response regulatory protein 1 (Rrp1) and alternative RNA polymerase σ-factor RpoS global regulatory systems. Binding of unidentified ligands to the periplasmic sensor domains (D1 and D2) of the hybrid histidine kinase Hk1 initiates a phosphorelay that activates the diguanylyl cyclase activity of Rrp1, resulting in the production of cyclic di-GMP (c-di-GMP)–,. Phosphodiesterase A (PdeA) and PdeB degrade c-di-GMP to 5′-phosphoguanylyl-(3′– 5′)-guanosine (pGpG) and GMP, respectively,. Activation of Rrp2 in vitro and in vivo occurs via the high-energy phosphoryl donor acetyl-phosphate rather than by its presumptive cognate histidine kinase, Hk2 (REF. ). The function of Hk2 is currently unknown. Phosphorylated Rrp2, Borrelia oxidative stress regulator (BosR) and RpoN initiate transcription of rpoS,,–. This is depicted as a trimeric complex, but the precise interactions between these proteins have yet to be determined. Putative BosR-binding sites (BSs) containing the direct repeat sequence TAAATTAAAT are shown; −24/−12 is the RpoN-binding site in the rpoS promoter. RpoS in turn induces the expression of genes that are required during the mammalian-host phase of the spirochaete life cycle and represses the expression of tick-phase genes.b | Expression of the Hk1–Rrp1 and RpoS global regulatory systems during the B. burgdorferi life cycle,,–,,. In the flat nymph, both the Hk1–Rrp1 and the Rrp2–RpoN–RpoS systems are inactive and only tick-phase genes are expressed. The nymphal blood meal activates both the Hk1 Rrp1 and Rrp2–RpoN–RpoS pathways. Expression of mammalian-phase genes begins in concert with downregulation of tick-phase genes. Following inoculation into a mammalian host, the spirochaetes complete the process of adaptation; the Hk1–Rrp1 pathway is inactive, the Rrp2–RpoN–RpoS pathway is active, mammalian-phase genes are expressed and tick-phase genes are repressed. During larval acquisition of spirochaetes, Hk1–Rrp1 is activated, probably at the feeding site, whereas the Rrp2–RpoN–RpoS system is inactivated. Mammalian-phase genes are repressed, expression of tick-phase genes begins and ingested spirochaetes bind to the larval midgut epithelium via OspA and possibly other receptors–. GGDEF, a conserved motif present in diguanylyl cyclases; Hpt, histidine-containing phosphotransfer domain; HTH, helix–turn–helix doain; N, amino; PAS, putative sensor domain for Hk2; Rec, receiver domain.
Paper: Of ticks, mice and men: understanding the dual-host lifestyle of Lyme disease spirochaetes. Justin D. Radolf, et al. Nat Rev Microbiol. ;10(2):87-99. PMC3313462, F4
Pathway figure: Of ticks, mice and men: understanding the dual-host lifestyle of Lyme disease spirochaetes
